Usp25: innate immunity interactions
Curated in InnateDB. Organism: Mus musculus.

- Traf3 interacts with Usp25 (physical association). anti bait coimmunoprecipitation, fibroblast, embryonic fibroblast cell line, PMID 26305951
- Traf6 interacts with Usp25 (physical association). anti bait coimmunoprecipitation, PMID 23042150; anti bait coimmunoprecipitation, fibroblast, embryonic fibroblast cell line, PMID 26305951